TRIO (triple functional domain (PTPRF interacting))
Signalling relations curated in SPIKE. Organism: Homo sapiens.

- Interacts with: EXOC1 (Y2H) [PMID 17145710]; BLMH (IP) [PMID 16169070]; DISC1 (Y2H) [PMID 17145710]; HGS (IP) [PMID 16713569]